UBE2I: pathway-derived functional interactions
Reactome functional interaction network. Organism: Homo sapiens.

UBE2I acts on [activation, catalysis, shared input] HDAC1.
UBE2I acts on [activation] MEF2C, MYB, RAN, XPO1.
UBE2I acts on [catalysis, same complex, shared input] SUMO2, SUMO3.
UBE2I acts on [catalysis, same reaction, shared input] NCOR2.
UBE2I acts on [catalysis, shared input] AURKB, BIRC5, BLM, CBX5, CDCA8, CREBBP, DAXX, DDX17, DDX5, DNMT1, DNMT3B, EP300, FOXL2, HDAC2, HIPK2, INCENP, ING2, MITF, MRTFA, NCOA1, NCOA2, NFKB2, NFKBIA, NOP58, NPM1, NR3C1, PCNA, PPARGC1A, RAD52, RARA, RPA1, RXRA, TDG, TFAP2A, TFAP2B, TFAP2C, TOP1, TOP2A, TOP2B, XPC.
UBE2I acts on and is acted on by [activation, catalysis, same complex, same reaction, shared input] HDAC4.
UBE2I acts on and is acted on by [activation, catalysis, shared input] MDM2.
UBE2I acts on and is acted on by [catalysis, same complex, same reaction, shared input] SUMO1.
UBE2I acts on and is acted on by [catalysis, same complex, shared input] PIAS4, RANGAP1.
UBE2I acts on and is acted on by [catalysis, shared input] H4C1, MDC1, PML, TOPORS.
UBE2I is acted on by [activation] RWDD3.
UBE2I is acted on by [catalysis, same complex, shared input] NUP153, NUP210, RANBP2.
UBE2I is acted on by [catalysis, same complex] AAAS, NDC1, NUP107, NUP133, NUP155, NUP160, NUP188, NUP205, NUP214, NUP35, NUP37, NUP42, NUP43, NUP50, NUP54, NUP58, NUP62, NUP85, NUP88, NUP93, NUP98, POM121, POM121C, RAE1, SEH1L, TPR.
UBE2I is acted on by [catalysis, shared input] ABRAXAS1, ATM, BABAM1, BABAM2, BARD1, BMI1, BRCA1, BRCC3, CBX2, CBX4, CBX8, H2AX, H3-3A, H3-4, H3C1, H3C15, HERC2, KAT5, KDM4A, KDM4B, MRE11, NBN, NSD2, PCGF2, PHC1, PHC2, PHC3, RAD50, RING1, RNF168, RNF2, RNF8, SAE1, SCMH1, TP53BP1, TRIM28, UBA2, UBE2N, UBE2V2, UIMC1, ZNF74, ZNF93.
UBE2I is acted on by [catalysis] CDKN2A, EID3, HDAC7, NSMCE1, NSMCE2, NSMCE3, NSMCE4A, PIAS1, PIAS2, PIAS3, SEC13, SMC5, SMC6, TRIM27, UHRF2, ZBED1.
UBE2I is acted on by [expression control] ATF1, CREB1, WT1.
UBE2I is functionally linked, without direction, to [same complex, shared input] AR, DIDO1, FKBP6, HSPA2, PP7052, RAD21, REC8, SMAD4, SMC1A, SMC1B, SMC3, STAG1, STAG2, STAG3, SYCE1, SYCE2, SYCE3, SYCP1, SYCP2, SYCP3, TEX12.
UBE2I is functionally linked, without direction, to [same reaction] HDAC3.
UBE2I is functionally linked, without direction, to [shared input] AURKA, CASP8AP2, CETN2, CHD3, CTBP1, DNMT3A, EIF2AK2, ESR1, HIC1, HNRNPC, HNRNPK, IKBKE, IKBKG, L3MBTL2, MBD1, MTA1, NR1H2, NR1H3, NR1H4, NR1I2, NR2C1, NR3C2, NR4A2, NR5A1, NR5A2, NRIP1, PARK7, PARP1, PGR, PPARA, PPARG, RELA, RORA, SAFB, SATB1, SATB2, SIN3A, SP100, SP3, SUZ12, THRA, THRB, TP53, VDR, VHL, WRN, XRCC4, ZNF131, ZNF350.